AMTN: pathway-derived functional interactions
Reactome functional interaction network. Organism: Homo sapiens.

AMTN acts on and is acted on by [activation, catalysis, same complex, shared input] FAM20C.
AMTN is acted on by [activation] FAM20A.